Formate acetyltransferase 1 (pflB, b0903, UniProt P09373); also called Pyruvate formate-lyase 1

Organism: Escherichia coli K-12 MG1655
EC: 2.3.1.54
Location: Cytoplasm
General function: Involved in formate C-acetyltransferase activity
Specific function: Acetyl-CoA + formate = CoA + pyruvate

Metabolites:
2-Ketobutyric acid; Acetyl-CoA; Coenzyme A; Formic acid; Propionyl-CoA; Pyruvic acid

Gene Ontology:
Component: cell part; cytoplasm; intracellular part
Function: acetyltransferase activity; acyltransferase activity; C-acetyltransferase activity; catalytic activity; formate C-acetyltransferase activity; transferase activity; transferase activity, transferring acyl groups; transferase activity, transferring acyl groups other than amino-acyl groups
Process: alcohol metabolic process; carbohydrate metabolic process; glucose metabolic process; hexose metabolic process; metabolic process; monosaccharide metabolic process; primary metabolic process; small molecule metabolic process

References:
PMID 10504733, PMID 9278503, PMID 16738553, PMID 9629924, PMID 8905232, PMID 3053170, PMID 2651404, PMID 1310545, PMID 18723842